Transcription factor: SEC14L2 (SEC14 like lipid binding 2)
Species: Homo sapiens
Database: OmniPath curated transcription factor targets

Targets, with the resources that list them (1):
- PSMB9 (proteasome 20S subunit beta 9): TRRUST; PMID 7699330
